Nonacog gamma (INN)
KEGG drug D10538
Also called: Nonacog gamma (genetical recombination) (JAN); Rixubis (TN)

[Properties]
Type: Peptide
Sequence: YNSGKLXXFV QGNLXRXCMX XKCSFXXARX VFXNTXRTTX FWKQYVDGDQ CESNPCLNGG SCKDDINSYE CWCPFGFEGK NCELDVTCNI KNGRCEQFCK NSADNKVVCS CTEGYRLAEN QKSCEPAVPF PCGRVSVSQT SKLTRAEAVF PDVDYVNSTE AETILDNITQ STQSFNDFTR VVGGEDAKPG QFPWQVVLNG KVDAFCGGSI VNEKWIVTAA HCVETGVKIT VVAGEHNIEE TEHTEQKRNV IRIIPHHNYN AAINKYNHDI ALLELDEPLV LNSYVTPICI ADKEYTNIFL KFGSGYVSGW GRVFHKGRSA LVLQYLRVPL VDRATCLRST KFTIYNNMFC AGFHEGGRDS CQGDSGGPHV TEVEGTSFLT GIISWGEECA MKGKYGIYTK VSRYVNWIKE KTKLT (Disulfide bridge: 18-23, 51-62, 56-71, 73-82, 88-99, 95-109, 111-124, 132-289, 206-222, 336-350, 361-389)

[Efficacy]
Bleeding suppressant, Replenisher (coagulation factor)

[Targets]
F9* [HSA_VAR:2158v1]

[Pathways of the targets]
Complement and coagulation cascades (hsa04610)

[Interactions]
Drug interaction

[Class]
Blood modifier agent
DG02016  Hemostatics
DG02014  Blood coagulation accelerant
DG02013  Blood coagulation factor

[Classification]
Anatomical Therapeutic Chemical (ATC) classification > B BLOOD AND BLOOD FORMING ORGANS > B02 ANTIHEMORRHAGICS > B02B VITAMIN K AND OTHER HEMOSTATICS > B02BD Blood coagulation factors > B02BD04 Coagulation factor IX
Drug groups > Blood modifier agent > DG02016  Hemostatics > DG02014  Blood coagulation accelerant > DG02013  Blood coagulation factor > DG00171  Blood coagulation factor IX
Target-based classification of drugs > Peptidases and inhibitors > Serine peptidases > Chymotrypsin family > F9* [HSA_VAR:2158v1]
New drug approvals in Europe [br08329.html] > European public assessment reports (EPAR) authorised medicine
New drug approvals in Japan [br08318.html] > Drugs with new active ingredients

[Comment]
recombination blood-coagulation factor IX (synthetic human)
ATC code: B02BD04
Chemical structure group: DG00171
Product (DG00171): D08797<JP/US> D08794<JP> D05201<JP> D10757<JP> D10770<JP>

[Cross-references]
PubChem: 254741500
